Compound: Calmodulin L-lysine
KEGG compound C02816

[Properties]
Formula: C7H13N3O2R2

[Reactions]
S-Adenosyl-L-methionine + Calmodulin L-lysine <=> S-Adenosyl-L-homocysteine + Calmodulin N6-methyl-L-lysine (R04062, EC 2.1.1.60)

[Comment]
Generic compound in reaction hierarchy

[Cross-references]
PubChem: 5766
